Psma8 (MGI:MGI:1920927)
Organism: Mus musculus
Type: Gene Ontology causal activity model

Annotated activities:
- Psma8 acts in meiotic cell cycle [mutant phenotype: PMID 313587751]
- Psma8 acts in spermatogenesis [mutant phenotype: PMID 313587751]
- Psma8 acts in proteasome core complex assembly [mutant phenotype: PMID 313587751]
- Psma8 acts in proteasome-mediated ubiquitin-dependent protein catabolic process [mutant phenotype: PMID 313587751]
- Psma8 has protein binding; input Psma6; occurs in testis [physical interaction: PMID 31915251]
- Psma8 has structural constituent of proteasome [direct assay: PMID 313587751]
Other statements:
- Psma8 (part of spermatoproteasome complex) [direct assay: PMID 313587751]